Malonyl-CoA biosynthesis in Cyanidioschyzon merolae (strain NIES-3377 / 10D) (Unicellular red alga)

Class: Lipid metabolism

Sub-pathway: malonyl-CoA from acetyl-CoA
Step 1 of 1: Acetyl-coenzyme A carboxylase carboxyl transferase subunit alpha, gene accA, UniProt Q85G50, EC 2.1.3.15
  N(6)-carboxybiotinyl-L-lysyl-[protein] + acetyl-CoA = N(6)-biotinyl-L-lysyl-[protein] + malonyl-CoA [RHEA:54728]
  Location: Plastid, chloroplast
  Function: Component of the acetyl coenzyme A carboxylase (ACC) complex. First, biotin carboxylase catalyzes the carboxylation of biotin on its carrier protein (BCCP) and then the CO(2) group is transferred by the carboxyltransferase to acetyl-CoA to form malonyl-CoA.
  Evidence for the pathway: by sequence model
